# Glutamate ionotropic receptor delta type subunits
Organism: Homo sapiens
Source: HGNC, mainclass

Members (2):
GRID1, GRID2